methyltransferase-like protein 22
KEGG ortholog K23040
Symbol: METTL22
EC: 2.1.1.-

Functional classification
* KEGG Orthology (KO) > Brite Hierarchies > Protein families: genetic information processing > Messenger RNA biogenesis
* Messenger RNA biogenesis > Eukaryotic type > mRNA processing factors > Other processing factors

Genes in model organisms
* Homo sapiens (human): METTL22
* Mus musculus (house mouse): Mettl22
* Drosophila melanogaster (fruit fly): CG10584
* Arabidopsis thaliana (thale cress): AT1G79915
* Rattus norvegicus (rat): Mettl22
* Danio rerio (zebrafish): mettl22
* Oryza sativa japonica (Japanese rice): 4341620

Cross-references
* GO: 0016279

References
* Cloutier P et al. A newly uncovered group of distantly related lysine methyltransferases preferentially interact with molecular chaperones to regulate their activity. PLoS Genet 9:e1003210 (2013) doi:10.1371/journal.pgen.1003210
